Schematic representation of central histaminergic components
Histamine Pharmacology and New CNS Drug Targets. Ekaterini Tiligada, et al. CNS Neurosci Ther. 2011 Dec;17(6):620-628. PMC6493842, F1

Schematic representation of central histaminergic components. In the adult vertebrate brain, histamine (HA) is formed in histaminergic neurons of the tuberomammillary nucleus (TMN) of the posterior hypothalamus from l‐histidine through one‐step catalytic action of histidine decarboxylase (HDC) (1). HA is stored in presynaptic secretory vesicles (2), and released into the extracellular space (3) to activate four subtypes of postsynaptic G protein (G)‐coupled receptors (4) designated H1 to H4, thus eliciting a variety of physiological responses as indicated in the figure. Activation of postsynaptic H1 receptors has been associated with enhanced vigilance and attention and decreased feeding, while stimulation of the postsynaptic H2 receptors has been linked to enhanced working memory [18]. Binding to postsynaptic H3 and, possibly, H4 receptors leads to as yet poorly defined actions (?), which are currently undergoing rigorous investigation. Stimulation of presynaptic H3 autoreceptors (5) inhibits (‐) HA synthesis (1) and/or release (3), while HA binding to presynaptic H3 receptors on nonhistaminergic neurons (6) inhibits the release of a number of neurotransmitters, including acetylcholine (ACh), dopamine (DA), noradrenaline (NA), serotonin (5‐HT), and others in a pathway‐dependent manner. HA is inactivated (7) predominantly by methylation through neuronal histamine N‐methyltransferase (HNMT), without excluding the contribution of diamine oxidase (DAO) as a salvage pathway to produce imidazole acetic acid, a γ‐aminobutyric acid (GABA)A receptor agonist. Additional sources of brain HA may include (hypothalamic) mast cells and other nonneuronal components [cf. 3].

Text mining of the figure suggests these Homo sapiens genes: HDC, HNMT, DAO
